Reaction: Reduced acceptor + O2 + 6-hydroxynicotinate = CO2 + 2,5-dihydroxypyridine + Acceptor + H2O
Not balanced or not checked.
Compounds:
- Reduced acceptor (MNXM1102419; keggC:C00030)
- O2 (MNXM735438; chebi:15379), O2, charge 0, SMILES O=O
- 6-hydroxynicotinate (MNXM773; chebi:57664), C6H4NO3, charge -1, SMILES O=C([O-])C1=CC=C(O)N=C1
- CO2 (MNXM13; chebi:16526), CO2, charge 0, SMILES O=C=O
- 2,5-dihydroxypyridine (MNXM888; chebi:16364), C5H5NO2, charge 0, SMILES OC1=CC=C(O)N=C1
- Acceptor (MNXM8975; keggC:C00028)
- H2O (WATER; mnx:WATER), H2O, charge 0, SMILES [H]O[H]

The same reaction in each source database:
- KEGG: Oxygen + 6-Hydroxynicotinate + Reduced acceptor <=> 2,5-Dihydroxypyridine + CO2 + Acceptor + H2O

Names: 6-hydroxynicotinate,hydrogen-donor:oxygen oxidoreductase (3-hydroxylating, decarboxylating)
EC numbers: 1.14.99.-
Source identifiers: KEGG R00047
MetaNetX MNXR106356
